# SLC38A8
Organism: Homo sapiens
Protein name: Solute carrier family 38 member 8

Ligands in cell-cell communication lists:
- L-Glutamine: listed by MEBOCOST; metabolite transporter; PMID 26724577